MNXR126041: N-Hydroxy-4-acetylaminobiphenyl:N-hydroxy-4-aminobiphenyl O-acetyltransferase

Reaction: N-hydroxy-4-acetylaminobiphenyl (MNXM4060) = N-acetoxy-4-aminobiphenyl (MNXM4698)
Mass and charge balanced.
EC numbers: 2.3.1.56 (aromatic-hydroxylamine O-acetyltransferase)

The same reaction in each source database:
- Rhea 20325: N-hydroxy-4-acetylaminobiphenyl = N-acetoxy-4-aminobiphenyl
- ModelSEED rxn02978 (N-Hydroxy-4-acetylaminobiphenyl:N-hydroxy-4-aminobiphenyl O-acetyltransferase; N,O-acetyltransferase; N-Hydroxy-4-acetylaminobiphenyl:N-hydroxy-4-aminobiphenyl; N-hydroxy-2-acetylaminofluorene N-O acyltransferase; N-hydroxy-4-acetylaminobiphenyl:N-hydroxy-4-aminobiphenyl O-acetyltransferase; O-acetyltransferase; R04271; aromatic hydroxylamine acetyltransferase; aromatic-hydroxylamine O-acetyltransferase; arylhydroxamate N,O-acetyltransferase; arylhydroxamate acyltransferase; arylhydroxamic acid N,O-acetyltransferase; arylhydroxamic acyltransferase): N-Hydroxy-4-acetylaminobiphenyl = N-Acetoxy-4-aminobiphenyl
- VMH ACABIPHAT: N-Hydroxy-4-acetylaminobiphenyl => N-Acetoxy-4-aminobiphenyl
